SynGO synapse annotation of Ptprd
GO-CAM causal activity model. Organism: Mus musculus.
Rationale: Figure 1 PTPδ-tdTomato protein mainly localizes to presynaptic sites at excitatory, but not inhibitory, synapses in the mouse hippocampus (F-I) Ultrastructural localization of PTPδ-tdTomato protein (red arrows; DAB staining) at axon terminals juxtaposed to electron-dense postsynaptic densities (purple arrows; PSDs) and also at vGlut2-positive excitatory synaptic axon terminals (green arrows; immunogold staining) but not at GAD67/65-positive inhibitory synaptic axon terminals (blue arrows; immunogold staining) in the stratum lacunosum-molecular (SLM) region of the CA1 hippocampal region (P21). 19/01/2021 Dnyanada: Figure EV1J: PTPδ and PTPδ-tdTomato proteins distribute similarly to subcellular brain fractions, as shown by immunoblot analysis of subcellular fractions from the whole brain of PTPδ-tdTomato reporter mice (P21). Analysis of immunoblots reveals no difference in the subcellular localization of PTPδ-tdTomato fusion proteins as compared to wild-type PTPδ indicating that insertion of tdTomato does not alter synaptic localisation of PTPδ. PTPRD_MOUSE (Q64487) demonstrates transmembrane topology of the protein, in favour of the term "integral component...". Experimental description: To generate the PTPδ-linker-tdTomato fusion protein in mice, serviced by Biocytogen, sgRNAs were designed to target the region between exon31 and 3'UTR. The linker (GSAGSAAGSGEF) is based on published literature (Waldo et al, 1999).
Gene products: Ptprd

Annotated activities:
1. activity of Ptprd [electron microscopy, over expression analysis: PMID 32347567]
   occurs in: presynaptic membrane (part of glutamatergic synapse (part of hippocampal formation)) [PMID 32347567]